MNXR155383: reaction in the MetaNetX namespace

Reaction: Cerivastatin-M31 [side 1] = Cerivastatin-M31 [side 2]
Mass and charge balanced. Transport between compartments.

The same reaction in each source database:
- BiGG CRVSM31itr: Cerivastatin-M31 [endoplasmic reticulum] = Cerivastatin-M31 [cytosol]
